Ortholog: murein DD-endopeptidase
KEGG ortholog K19304
Symbol: mepM
EC: 3.4.24.-

Functional classification:
  KEGG Orthology (KO) > Brite Hierarchies > Protein families: metabolism > Peptidases and inhibitors
  KEGG Orthology (KO) > Brite Hierarchies > Protein families: metabolism > Peptidoglycan biosynthesis and degradation proteins
  Peptidases and inhibitors > Metallo peptidases > Family M23
  Peptidoglycan biosynthesis and degradation proteins > Peptidoglycan biosynthesis and degradation > Endopeptidase

Genes in model organisms:
  Escherichia coli K-12 MG1655: mepM

Cross-references:
  COG: COG0739

References:
  Singh SK et al. Three redundant murein endopeptidases catalyse an essential cleavage step in peptidoglycan synthesis of Escherichia coli K12. Mol Microbiol 86:1036-51 (2012) doi:10.1111/mmi.12058
